SRP19
Type: protein
Organism: Homo sapiens
Identifier: P09132
Protein name: Signal recognition particle 19 kDa protein

Targets:
1. SRP19 up-regulates the activity of SRP54 by binding. PMID 30649418
2. SRP19 up-regulates the activity of SRP68 by binding. PMID 30649418
3. SRP19 up-regulates the activity of SRP72 by binding. PMID 30649418